PTPRF
Type: protein
Organism: Homo sapiens
Identifier: P10586
Protein name: Receptor-type tyrosine-protein phosphatase F

Curated causal relations that act on it:
LRFN5 (Leucine-rich repeat and fibronectin type-III domain-containing protein 5) up-regulates the activity of PTPRF by binding.
  Evidence (PMID 27225731; Homo sapiens, neuron): SALM5 trans-synaptically interacts with LAR-RPTPs in a splicing-dependent manner to regulate synapse development. we identified LAR-RPTPs as novel ligands of SALM5 that mediates SALM5-dependent presynaptic differentiation in a splicing-dependent manner. Our data indicate that SALM5 interacts with all three known LAR-RPTPs—LAR, PTPδ, and PTPσ (Fig. 1).

FYN (Tyrosine-protein kinase Fyn) up-regulates the activity of PTPRF by phosphorylation.
  Evidence (PMID 12496362; Chlorocebus aethiops): LAR PTPase domain 2 was tyrosine phosphorylated by Fyn tyrosine kinase. we confirmed that LAR dephosphorylated the phosphorylated tyrosine residues of Lck and Fyn, and tyrosine residue(s) in LAR PTPase D2 was phosphorylated by Fyn to supply Fyn SH2 binding site.

PPFIA1 (Liprin-alpha-1) up-regulates the activity of PTPRF by relocalization.
  Evidence (PMID 7796809; Homo sapiens, MCF-7 cell; brain): We have identified a novel cytoplasmic 160 kDa phosphoserine protein termed LAR-interacting protein 1 (LIP.1), which binds to the LAR membrane-distal D2 protein tyrosine phosphatase domain and appears to localize LAR to focal adhesions.

MARCHF9 (E3 ubiquitin-protein ligase MARCHF9) destabilizes PTPRF by ubiquitination.
  Evidence (PMID 19457934; Homo sapiens, B-lymphocyte cell line): MARCH9, a member of the RING-CH family of transmembrane E3 ubiquitin ligases, down-regulates CD4, major histocompatibility complex-I (MHC), and ICAM-1 in lymphoid cells. To identify novel MARCH9 substrates, we used high throughput flow cytometry and quantitative mass spectrometry by stable isotope labeling by amino acids in cell culture (SILAC) to determine the differential expression of plasma membrane proteins in a MARCH9-expressing B cell line. This combined approach identified 13 potential new MARCH9 targets.